Itgb6 mice 1
GO-CAM causal activity model. Organism: Mus musculus, Homo sapiens.
Gene products: Elk1, ITGB6, Itgb1, Itgb5, Itgb6, Itgb8, Tgfb1

Activities:
1. activity of Itgb6 [direct assay, genetic interaction, mutant phenotype: PMID 17641300, PMID 17916808, PMID 19118215, PMID 23264742, PMID 24319098, PMID 24488487, PMID 30467097, PMID 30500364]
   is causally upstream of or within surfactant homeostasis [mutant phenotype: PMID 17641300] (PMID:17641300 ; Adult mice lacking the beta-subunit of alphavbeta6 (Itgb6-/-) developed increased bronchoalveolar lavage phospholipids and surfactant proteins A and D, and demonstrated abnormal-appearing alveolar macrophages); phospholipid homeostasis [mutant phenotype: PMID 17641300] (PMID:17641300 ; Adult mice lacking the beta-subunit of alphavbeta6 (Itgb6-/-) developed increased bronchoalveolar lavage phospholipids and surfactant proteins A and D, and demonstrated abnormal-appearing alveolar macrophages); step 9 (cell morphogenesis) [mutant phenotype: PMID 17641300] (PMID:17641300 ; Adult mice lacking the beta-subunit of alphavbeta6 (Itgb6-/-) developed increased bronchoalveolar lavage phospholipids and surfactant proteins A and D, and demonstrated abnormal-appearing alveolar macrophages); step 8 (cellular response to ionizing radiation) [direct assay: PMID 17916808] (PMID:17916808 ; Beta6 integrin expression increased within the alveolar epithelium 18 weeks postirradiation); hard palate development [genetic interaction: PMID 19118215]; Langerhans cell differentiation [genetic interaction: PMID 19118215]; immune response [genetic interaction: PMID 19118215]; enamel mineralization [mutant phenotype: PMID 23264742]; cell-matrix adhesion [mutant phenotype: PMID 23264742]; step 5 (response to wounding) [direct assay: PMID 24319098, PMID 24488487] (PMID:24488487 ; Muscle injury induces ITGB6 protein accumulation rapidly post- injury in myoﬁbers adjacent to the site of injury.); step 4 (cytokine production involved in inflammatory response) [mutant phenotype: PMID 30467097]; step 3 (bone development) [mutant phenotype: PMID 30467097]; step 2 (wound healing) [mutant phenotype: PMID 30500364]
   is causally upstream of or within, negative effect (-) step 6 (gene expression) [mutant phenotype: PMID 23264742, PMID 30467097] (PMID:23264742 ; two most upregulated genes in Itgb6 -/- enamel organs were amelogenin (Amelx; 21- fold) and enamelin (Enam; 7.6-fold; Fig. 5A).)

2. wound healing
   input: cornea [PMID 30500364]
   PMID:30500364 ; delay in the restoration of the stromal matrix and epithelium

3. bone development
   PMID:30467097 ; advanced spontaneous and ligature-induced alveolar bone loss

4. cytokine production involved in inflammatory response
   PMID:30467097 ; junctional epithelium of the gingiva

5. response to wounding
   PMID:24488487 ; Muscle injury induces ITGB6 protein accumulation rapidly post- injury in myoﬁbers adjacent to the site of injury.

6. gene expression
   input: enamel [PMID 23264742]
   PMID:23264742 ; two most upregulated genes in Itgb6 -/- enamel organs were amelogenin (Amelx; 21- fold) and enamelin (Enam; 7.6-fold; Fig. 5A). PMID:30467097 ; junctional epithelium of the gingiva ; positively regulate the expression of the AIM2 inﬂammasome and anti-inﬂammatory IL-10

7. activity of Tgfb1 [direct assay, mutant phenotype: PMID 17641300, PMID 17916808]
   is causally upstream of or within surfactant homeostasis [direct assay, mutant phenotype: PMID 17641300]; phospholipid homeostasis [direct assay, mutant phenotype: PMID 17641300]; step 9 (cell morphogenesis) [direct assay: PMID 17641300]; step 8 (cellular response to ionizing radiation) [mutant phenotype: PMID 17916808]

8. cellular response to ionizing radiation
   input: alveolus epithelium [PMID 17916808]
   PMID:17916808 ; Beta6 integrin expression increased within the alveolar epithelium 18 weeks postirradiation

9. cell morphogenesis
   input: macrophage [PMID 17641300]; lung alveolus [PMID 17641300]
   PMID:17641300 ; abnormal-appearing alveolar macrophages

10. activity of Itgb8 [genetic interaction: PMID 19118215]
   is causally upstream of or within hard palate development [genetic interaction: PMID 19118215]; Langerhans cell differentiation [genetic interaction: PMID 19118215]; immune response [genetic interaction: PMID 19118215]

11. activity of Elk1 [mutant phenotype: PMID 31877385]
   is causally upstream of or within lung development [mutant phenotype: PMID 31877385]; liver development [mutant phenotype: PMID 31877385]; step 12 (gene expression) [mutant phenotype: PMID 31877385]

12. gene expression
   input: Itgb1 [PMID 31877385]; Itgb5 [PMID 31877385]; Itgb6 [PMID 31877385]

13. activity of Itgb6 [genetic interaction: PMID 30952606]
   is causally upstream of or within step 14 (transforming growth factor beta receptor signaling pathway) [genetic interaction: PMID 30952606]; response to virus [genetic interaction: PMID 30952606]

14. transforming growth factor beta receptor signaling pathway
   part of: cell migration [PMID 30952606]; memory T cell differentiation [PMID 30952606]

15. activity of Itgb8 [genetic interaction: PMID 30952606]
   is causally upstream of or within step 16 (transforming growth factor beta receptor signaling pathway) [genetic interaction: PMID 30952606]; response to virus [genetic interaction: PMID 30952606]

16. transforming growth factor beta receptor signaling pathway
   part of: memory T cell differentiation [PMID 30952606]; cell migration [PMID 30952606]

17. activity of ITGB6 [mutant phenotype: PMID 24305999]
   is causally upstream of or within amelogenesis [mutant phenotype: PMID 24305999]
Other statements:
- ITGB6
- Itgb6 (located in ameloblast) [direct assay: PMID 24305999]
- amelogenesis
- molecular_function